MNXR183434: (R)-2-hydroxycarboxylate:NADP+ oxidoreductase

Reaction: NADP(+) (MNXM5) + (R)-2-Hydroxyacid (MNXM729444) = 2-Oxo acid (MNXM730326) + NADPH (MNXM738702)
Not balanced or not checked.

The same reaction in each source database:
- ModelSEED rxn40304 ((R)-2-hydroxycarboxylate:NADP+ oxidoreductase): NADP + (R)-2-Hydroxyacid = NADPH + H+ + 2-Oxo acid
